A KEGG ortholog group

Pathways:
- ABC transporters (map02010)

Functional classification:
- KEGG Orthology (KO) > Brite Hierarchies > Protein families: signaling and cellular processes > Transporters
- Enzymes > 7. Translocases > 7.4  Catalysing the translocation of amino acids and peptides > 7.4.2  Linked to the hydrolysis of a nucleoside triphosphate > 7.4.2.1  ABC-type polar-amino-acid transporter
- Transporters > ABC transporters, prokaryotic type > Phosphate and amino acid transporters > Arginine/lysine/histidine/glutamine transporter

Name of this ortholog: arginine/lysine/histidine/glutamine transport system ATP-binding protein
KEGG ortholog K17063
Symbol: bgtA
EC: 7.4.2.1

Genes in model organisms:
- Synechocystis sp. PCC 6803: slr1735

Cross-references:
- COG: COG1126
- GO: 0015424
- TC: 3.A.1.3.12

References:
- Quintero MJ et al. Identification of genes encoding amino acid permeases by inactivation of selected ORFs from the Synechocystis genomic sequence. Genome Res 11:2034-40 (2001) doi:10.1101/gr.196301
